bivalirudin
Rattus norvegicus, Comparative Toxicogenomics Database, MeSH C074619

Bivalirudin affects the expression of protein:
- Pdgfb (PMID 10754393)
